MNXR189526: cyclic 2,3-diphosphoglycerate phosphohydrolyase

Reaction: cyclic (2R)-2,3-bisphosphoglycerate + H2O = 2 H(+) + (2R)-2,3-bisphosphoglycerate
Mass and charge balanced.
Compounds:
- cyclic (2R)-2,3-bisphosphoglycerate (MNXM1103515; chebi:79081), C3H3O9P2, charge -3, SMILES O=C([O-])[C@H]1COP(=O)([O-])OP(=O)([O-])O1
- H2O (WATER; mnx:WATER), H2O, charge 0, SMILES [H]O[H]
- H(+) (MNXM1; mnx:PROTON), H, charge 1, SMILES [H+]
- (2R)-2,3-bisphosphoglycerate (MNXM892; chebi:58248), C3H3O10P2, charge -5, SMILES O=C([O-])[C@@H](COP(=O)([O-])[O-])OP(=O)([O-])[O-]
EC numbers: 3.1.4.61 (cyclic 2,3-diphosphoglycerate hydrolase)

The same reaction in each source database:
- KEGG R12749 (cyclic 2,3-diphosphoglycerate phosphohydrolyase): Cyclic 2,3-bisphospho-D-glycerate + H2O <=> 2,3-Bisphosphoglycerate
- Rhea 62384: cyclic (2R)-2,3-bisphosphoglycerate + H2O = (2R)-2,3-bisphosphoglycerate + 2 H(+)
- ModelSEED rxn11411 (cyclic 2,3-diphosphoglycerate hydrolase; CDPGH): H2O + cDPG = 2 H+ + DPG
